A KEGG ortholog group

[Diseases]
Hypogonadotropic hypogonadism (H00255)

[Functional classification]
KEGG Orthology (KO) > Brite Hierarchies > Protein families: signaling and cellular processes > Cytokines and neuropeptides
Cytokines and neuropeptides > Cytokines > Chemokines

The ortholog described above: prokineticin
KEGG ortholog K24191
Symbol: PROK

[Genes in model organisms]
Homo sapiens (human): PROK2, PROK1
Mus musculus (house mouse): Prok1, Prok2
Rattus norvegicus (rat): Prok1, Prok2
Danio rerio (zebrafish): prok2, prok1

[References]
Li M et al. Identification of two prokineticin cDNAs: recombinant proteins potently contract gastrointestinal smooth muscle. Mol Pharmacol 59:692-8 (2001) doi:10.1124/mol.59.4.692
Giannini E et al. The chemokine Bv8/prokineticin 2 is up-regulated in inflammatory granulocytes and modulates inflammatory pain. Proc Natl Acad Sci U S A 106:14646-51 (2009) doi:10.1073/pnas.0903720106
